PRKCZ (protein kinase C zeta)
Homo sapiens, iPTMnet

Substrates (phosphorylation sites) (38):
- CHAT (choline O-acetyltransferase): S558 (HPRD); S594 (HPRD); S440 (HPRD); S476 (HPRD); S558 (SIGNOR); S594 (SIGNOR); PMID 15381704
- RELA (RELA proto-oncogene, NF-kB subunit): S311 (HPRD); S311 (neXtProt); S311 (SIGNOR); PMID 12881425, 15210811, 21131967, 17183360
- ADD2 (adducin 2): S713 (SIGNOR); PMID 16116087
- NOS3 (nitric oxide synthase 3): T495 (SIGNOR); PMID 24379783
- SP1 (Sp1 transcription factor): S641 (neXtProt); S670 (neXtProt); T668 (neXtProt); T681 (neXtProt); S641 (SIGNOR); S670 (SIGNOR); T668 (SIGNOR); T681 (SIGNOR); PMID 16943418, 18258854, 19464346
- AQP9 (aquaporin 9): S11 (neXtProt); S11 (SIGNOR); PMID 17346701, 21873454
- CASP9 (caspase 9): S144 (HPRD); S144 (neXtProt); S144 (SIGNOR); PMID 16287866
- ATP1A1 (ATPase Na+/K+ transporting subunit alpha 1): S16 (neXtProt); S16 (SIGNOR); PMID 12671055
- ADD1 (adducin 1): S726 (SIGNOR); PMID 8810272, 9679146
- MARK2 (microtubule affinity regulating kinase 2): T596 (neXtProt); T596 (SIGNOR); PMID 15084291, 15324659
- NFATC2 (nuclear factor of activated T cells 2): S53 (neXtProt); S56 (neXtProt); PMID 12021260, 17398070
- NR1H4 (nuclear receptor subfamily 1 group H member 4): T456 (SIGNOR); PMID 18668687
- TRAF2 (TNF receptor associated factor 2): S55 (SIGNOR); PMID 19336568
- WWC1 (WW and C2 domain containing 1): S975 (HPRD); S978 (HPRD); S975 (neXtProt); S978 (neXtProt); PMID 15081397
- MAPK7 (mitogen-activated protein kinase 7): S486 (neXtProt); PMID 20538799
- IRS1 (insulin receptor substrate 1): S323 (neXtProt); S1101 (SIGNOR); S323 (SIGNOR); PMID 15069075, 17360977
- PRKCA (protein kinase C alpha): S657 (HPRD); PMID 10339425, 12162751, 18691976, 20068231, 8856079
- PRKCD (protein kinase C delta): S664 (HPRD); PMID 11381116, 15302935, 18452278, 18669648, 18691976, 20058876, 20068231
- NCF1 (neutrophil cytosolic factor 1): S303 (SIGNOR); S304 (SIGNOR); S315 (SIGNOR); S320 (SIGNOR); S328 (SIGNOR); S359 (SIGNOR); S370 (SIGNOR); S379 (SIGNOR); PMID 12056906
- YWHAB (tyrosine 3-monooxygenase/tryptophan 5-monooxygenase activation protein beta): S132 (HPRD); T143 (HPRD); PMID 10620507
- AKT1 (AKT serine/threonine kinase 1): T34 (neXtProt); PMID 14560023
- PRKCZ (protein kinase C zeta): T560 (HPRD); T377 (HPRD); T560 (RLIMS-P); T560 (SIGNOR); PMID 18669648, 9748166, 15665819, 11141077
- MARK3 (microtubule affinity regulating kinase 3): T564 (neXtProt); T564 (SIGNOR); PMID 15084291
- PPP1R14A (protein phosphatase 1 regulatory inhibitor subunit 14A): T38 (HPRD); T38 (SIGNOR); PMID 15003508, 32471307
- PEBP1 (phosphatidylethanolamine binding protein 1): S153 (HPRD); PMID 12551925, 14654844, 20068231, 20166139
- PARD3 (par-3 family cell polarity regulator): S827 (SIGNOR); PMID 12390250
- PRKD1 (protein kinase D1): S738 (neXtProt); S742 (neXtProt); PMID 12407104
- IKBKB (inhibitor of nuclear factor kappa B kinase subunit beta): S177 (HPRD); S181 (HPRD); S177 (neXtProt); S181 (neXtProt); S177 (SIGNOR); S181 (SIGNOR); PMID 10022904, 10195894, 10779355, 9689078
- GRM5 (glutamate metabotropic receptor 5): S840 (HPRD); PMID 15894802
- NUMB (NUMB endocytic adaptor protein): S295 (HPRD); S7 (HPRD); PMID 17203073, 18767875
- PSEN1 (presenilin 1): S346 (HPRD); S346 (SIGNOR); PMID 14576165
- GSK3B (glycogen synthase kinase 3 beta): S9 (RLIMS-P); S9 (SIGNOR); PMID 18353303, 14657655
- MYH10 (myosin heavy chain 10): S1937 (neXtProt); S1937 (SIGNOR); PMID 16611744
- BAX (BCL2 associated X, apoptosis regulator): S184 (neXtProt); S184 (SIGNOR); PMID 17525161
- AURKA (aurora kinase A): T287 (neXtProt); PMID 19668197
- AKT3 (AKT serine/threonine kinase 3): T305 (HPRD); S472 (neXtProt); T305 (SIGNOR); PMID 12162751, 9512493
- STK11 (serine/threonine kinase 11): S428 (neXtProt); S307 (SIGNOR); S428 (SIGNOR); PMID 18321849, 19414597, 18250273
- HABP4 (hyaluronan binding protein 4): T354 (HPRD); T375 (HPRD); T354 (SIGNOR); T375 (SIGNOR); PMID 14699138
